# Timolol
KEGG drug group DG00306

## Class
* Cardiovascular agent
* DG01466  Adrenergic receptor antagonist
* DG01464  beta-Adrenergic receptor antagonist (Beta blocker)
* Ophthalmic agent
* DG03201  Intraocular pressure lowering agent
* Metabolizing enzyme substrate
* DG01644  CYP2D6 substrate

## Members
* D08600  Timolol (INN)
* D00378  Timolol (USAN)  <US>
* D00603  Timolol maleate (JP19/USP)  <JP/US>

## Comment
* ATC code: C07AA06 S01ED01
